EC 1.1.1.344: dTDP-6-deoxy-L-talose 4-dehydrogenase [NAD(P)(+)]

Reaction catalysed:
- dTDP-6-deoxy-beta-L-talose + NADP(+) = dTDP-4-dehydro-beta-L-rhamnose + NADPH + H(+)
- dTDP-6-deoxy-beta-L-talose + NAD(+) = dTDP-4-dehydro-beta-L-rhamnose + NADH + H(+)
Comments:
- The enzyme works equally well with NAD(+) and NADP(+).
Class: Oxidoreductases (EC 1.-.-.-) > Acting on the CH-OH group of donors (EC 1.1.-.-) > With NAD(+) or NADP(+) as acceptor (EC 1.1.1.-)
Rhea reactions: dTDP-6-deoxy-beta-L-talose + NADP(+) = dTDP-4-dehydro-beta-L-rhamnose + NADPH + H(+) (RHEA:23648); dTDP-6-deoxy-beta-L-talose + NAD(+) = dTDP-4-dehydro-beta-L-rhamnose + NADH + H(+) (RHEA:34447)

Swiss-Prot proteins (1 in 1 organisms):
- Kitasatospora kifunensis (Streptomyces kifunensis): tal (E5F146)
